Curated chemical-gene interactions, Comparative Toxicogenomics Database
Organism: Bos taurus

Effects on cell and tissue processes:
- the compound results in decreased positive regulation of neutrophil mediated cytotoxicity, in Mammary Glands, Animal, Epithelial Cells, Cell Line (PMID 11277188)

Compound: 4-aminobenzhydrazide (MeSH C034343)
